Fatty Acids, Nonesterified
Danio rerio, Comparative Toxicogenomics Database, MeSH D005230

Effects on cell and tissue processes:
- [bisphenol A results in increased fatty acid biosynthetic process] which results in increased abundance of Fatty Acids, Nonesterified, in Liver (PMID 31352104)
- [Estradiol results in increased fatty acid biosynthetic process] which results in increased abundance of Fatty Acids, Nonesterified, in Liver (PMID 31352104)
- [Oxytetracycline affects fatty acid metabolic process] which results in decreased abundance of Fatty Acids, Nonesterified, in Liver (PMID 37027337)
